# SLC1A2
Organism: Homo sapiens
Protein name: Excitatory amino acid transporter 2

Ligands in cell-cell communication lists:
1. Ceftriaxone: listed by MetaLinksDB; metabolite activation; score 977
2. L-Aspartic acid: listed by MEBOCOST; metabolite transporter; PMID 31269432